# GFPT1
Organism: Homo sapiens
Identifier: Q06210
Protein name: Glutamine--fructose-6-phosphate aminotransferase [isomerizing] 1

Regulation collected from pathway and interaction resources:
- PRKAA1 (5'-AMP-activated protein kinase catalytic subunit alpha-1) activates (majority of sources) or inhibits GFPT1 [HPRD, PhosphoSite, SIGNOR, iPTMnet, phosphoELM; PMID 19170765, 17941647]
- PRKACA (cAMP-dependent protein kinase catalytic subunit alpha) acts on GFPT1 [HPRD, PhosphoSite, iPTMnet, phosphoELM; PMID 10806197, 9836513]
- PRKCA (Protein kinase C alpha type) inhibits GFPT1 [HPRD, PhosphoPoint, PhosphoSite, SIGNOR, iPTMnet, phosphoELM; PMID 10806197, 9836513]
- CAMK2A (Calcium/calmodulin-dependent protein kinase type II subunit alpha) activates GFPT1 [HPRD, PhosphoSite, SIGNOR, iPTMnet, phosphoELM; PMID 17941647]
- Signalling regulators without a cited paper, each acts on GFPT1: PRKX, PRKY [HPRD, PhosphoSite, phosphoELM]
- Transcription factors without a cited paper, each regulates transcription of GFPT1: HIF1A [ARACNe-GTEx, TFe, DoRothEA confidence A]
- Phosphorylation at Ser205 by PRKCA [HPRD, KEA, PhosphoSite, SIGNOR, phosphoELM; PMID 10806197, 9836513]; PRKACA [HPRD, PhosphoSite, phosphoELM]; PRKX [HPRD, PhosphoSite, phosphoELM]; PRKY [HPRD, PhosphoSite, phosphoELM]
- Phosphorylation at Ser235 by PRKCA [HPRD, KEA; PMID 10806197]; PRKACA [PhosphoSite, phosphoELM]; PRKX [PhosphoSite, phosphoELM]; PRKY [PhosphoSite, phosphoELM]
- Phosphorylation at Ser242 by PRKAA1 [SIGNOR; PMID 19170765]
- Phosphorylation at Ser243 by PRKAA1 [PhosphoSite]
- Phosphorylation at Ser261 by CAMK2A [HPRD, PhosphoSite, SIGNOR, phosphoELM; PMID 17941647]; PRKAA1 [HPRD, PhosphoSite, SIGNOR, phosphoELM; PMID 17941647]

Intercellular roles and location: intracellular